SL biosynthesis: L-serine supply to SPT by de novo serine synthesis (PHGDH-PSAT1-PSPH) (Human)
Organism: Homo sapiens
Type: Gene Ontology causal activity model
General: Built 2026-10-27 (claude4go) from ~/notes/serine-supply-ceramide-evidence.md. PHGDH->PSAT1->PSPH linked by identical CHEBI handoffs (18110, 57524); PSPH->SPT explicit (IMP PMID:30348640, human PHGDH-null stratum corneum ceramides). Supporting but not asserted: mouse Phgdh-KO MEFs lose sphinganine/dhCer/Cer without external serine (PMID:25903138). Serine uptake arm deliberately not modeled: no mammalian transporter loss-of-function with canonical ceramide readout found (Slc1a4 PMID:38662784 and Slc38a5 PMID:37812701 KOs leave canonical SLs unchanged). Cofactors (NAD+) and side products omitted, as in gomodel:6ab067da00007530.

Activities:
1. phosphoglycerate dehydrogenase activity, enabled by PHGDH [direct assay: PMID 11751922]
   3-phosphonato-D-glycerate(3-) => 3-phosphonatooxypyruvate(3-) [PMID 11751922]
   part of: L-serine biosynthetic process [PMID 11751922]

2. O-phospho-L-serine:2-oxoglutarate transaminase activity, enabled by PSAT1 [direct assay: PMID 37627284]
   3-phosphonatooxypyruvate(3-) + L-glutamate(1-) => O-phosphonato-L-serine(2-) [PMID 37627284]
   part of: L-serine biosynthetic process [PMID 37627284]

3. L-phosphoserine phosphatase activity, enabled by PSPH [direct assay: PMID 12213811]
   O-phosphonato-L-serine(2-) => L-serine zwitterion (located in cytosol) [PMID 12213811]
   occurs in: cytosol [PMID 1965857]
   part of: L-serine biosynthetic process [PMID 12213811]

4. serine C-palmitoyltransferase activity, enabled by serine palmitoyltransferase complex (made of SPTLC1, SPTLC2, SPTSSA) [direct assay: PMID 19416851]
   L-serine zwitterion (located in cytosol) + palmitoyl-CoA(4-) (located in cytoplasmic side of endoplasmic reticulum membrane) => 3-dehydrosphinganinium(1+) (located in cytoplasmic side of endoplasmic reticulum membrane) [PMID 19416851]
   occurs in: cytoplasmic side of endoplasmic reticulum membrane [PMID 19416851]
   part of: ceramide biosynthetic process (part of sphingomyelin biosynthetic process) [PMID 19416851]

Gene products: PHGDH, PSAT1, PSPH, SPTLC1, SPTLC2, SPTSSA